Type: chemical
Organism: Homo sapiens

Targets:
[this chemical] down-regulates the activity of CHRM1 by chemical inhibition. PMID 8100134
[this chemical] down-regulates the activity of CHRM2 by chemical inhibition. PMID 8100134
[this chemical] down-regulates the activity of CHRM3 by chemical inhibition. PMID 8100134
[this chemical] down-regulates the activity of CHRM4 by chemical inhibition. PMID 8100134
[this chemical] down-regulates the activity of CHRM5 by chemical inhibition. PMID 8100134
[this chemical] down-regulates the activity of SLC6A2 by chemical inhibition. PMID 9537821
[this chemical] down-regulates the activity of SLC6A4 by chemical inhibition. PMID 9537821

Regulator: dothiepin
Identifier: CHEBI:36798